Methamphetamine (part 1 of 5)
Mus musculus, Comparative Toxicogenomics Database, MeSH D008694

Methamphetamine results in increased expression of mRNA:
- Abcd3, Abl1, Ablim1, Acacb, Acin1, Acrbp, Adam15, Adam4, Adamts9, Adamtsl5, Adcy4, Adcy6, Adgrf5, Agbl5, Agrn, Ahnak, Akap13, Akap8l, Als2cl, Ankrd11, Ano6, Ap1b1, Appl2, Arap3, Arhgap29, Arhgef1, Arhgef10, Arhgef15, Arhgef2, Arid1a, Arrdc2, Asb14, Atp6v0a1, Atxn2l, Atxn7l1, Banp, Bax, Baz1b, Baz2a, Bcl2l1, Bcl2l2, Bcl9l, Brd2, Brd9, Brwd1, Cabin1, Cabyr, Cacna1c, Camta2, Carns1, Ccnl2, Cdk9, Cds2, Chd4, Cherp, Chkb, Cic, Clcn6, Clip1, Cluh, Cntfr, Coq8a, Coro6, Cox10, Cpeb3, Crtc2, Csf1, Ctbp2, Cuedc1, Cul9, Cyp4f13, Cyth1, Dbp, Ddx17, Deaf1, Dennd5a, Dgkg, Dgkh, Dgkz, Dhx16, Dis3l, Dmd, Dmpk, Dmwd, Dnase1, Dnm1, Doc2g, Dock6, Dsp, Dst, Dtx3, Dusp1, Dysf, Echdc2, Edc4, Egfl7, Ehbp1l1, Ehmt2, Eml2, Emsy, Ep400, Ephx1, Etl4, Fam193a, Fam193b, Fgfr3, Flna, Flnb, Flnc, Flt1, Fuz, Fyn, Galt, Gbf1, Gigyf1, Gigyf2, Golgb1, Gon4l, Gpsm1, Grina, Grip2, Gripap1, Gvin1, Hdac7, Herc2, Hk1, Hspa12b, Hspb1, Hspg2, Ice1, Inf2, Inppl1, Insr, Ip6k1, Ist1, Itpr2, Itprid2, Ivns1abp, Jak3, Jmjd6, Kank3, Kat2a, Kat6a, Kcnb1, Kdm6a, Kdm6b, Klf7, Klhl22, Kmt2e, Kndc1 (PMID 26307267)
- Lamb2, Ldb1, Ldhd, Lgals6, Lime1, Lims2, Lmf2, Lmo7, Lrp1, Lrrfip1, Ltbp4, Luc7l2, Lzts2, Macf1, Magi1, Map4, Map4k2, Mapk11, Mapk8ip3, Mapt, Mast2, Mau2, Mical1, Mical3, Micall1, Mllt10, Mllt6, Mov10, Mprip, Msto1, Mthfsd, Mybpc3, Mylk, Myo18a, Myo18b, Myo7a, Myom1, Ncor2, Nfat5, Nfkb1, Nfkbia, Nradd, Nrbp2, Nrf1, Nsmaf, Nsmf, Oas2, Obscn, P2ry2, Palld, Pard3, Parp8, Pbxip1, Pcbp4, Pcdh1, Pcnt, Pcnx3, Pcyt2, Pde2a, Pde4dip, Pdgfb, Per1, Pex6, Pfkfb2, Pfkm, Pgghg, Pgs1, Phldb1, Phrf1, Pick1, Pip5k1a, Pkn3, Plcd1, Plcd3, Plec, Plekha6, Plekhg2, Plekhg5, Plekhm2, Plekhn1, Plekho1, Plppr2, Pnpla7, Pola2, Ppargc1a, Ppp2r3a, Ppp6r1, Ppp6r2, Prdm1, Prdm16, Prodh, Prr13, Prrc2c, Prune2, Psd3, Ptprs, Purb, Pxn, Ralgapa1, Ramp2, Ranbp3, Rapgef3, Rarg, Rasa4, Rasgrp2, Rbm20, Rbm25, Rbm28, Rbm5, Rexo1, Rgl2, Rhob, Rmnd1, Rnf123, Rpl39l, Sbf1, Sec14l1, Secisbp2, Clasrp, Sh2d3c, Sidt2, Sirt7, Slc12a9, Slc25a28, Slc26a10, Slc27a1, Slc4a3, Slc9a8, Slk, Smarcd3, Smox, Smpd4, Snrk, Sorbs1, Sp100, Speg, Sptan1, Srgap2, Srpk3, Srrm1, Srrm2, Srrt, St3gal1, Stim1, Stk11ip, Supt5, Supt6, Svil, Syne1, Synj2 (PMID 26307267)
- Tacc2, Taf15, Taf1c, Taok2, Tarbp2, Tbc1d4, Tcf4, Tecpr1, Tef, Thsd1, Tjap1, Tlcd3b, Tle2, Tle3, Tmc6, Tmem255b, Tmem259, Tmem94, Tnrc6a, Tns1, Tns2, Trip10, Trmt1, Trp53i11, Ttc39a, Ttll4, Ttn, Tut1, Ubr4, Unk, Ush1c, Usp20, Utrn, Vldlr, Vps11, Wasf2, Washc2, Wwc2, Xdh, Xpo6, Xrcc1, Zc3h11a, Zfp1, Zfp142, Zfp36, Zfp532, Zfp609, Zfp638, Zfp775, Zmiz2, Zmynd8, Znfx1, Znrf1, Zzef1 (PMID 26307267)
- Ankrd9, Atxn2, Bdh1, Bnip3, Ccl6, Cdkn1a, Ciapin1, Cited4, Corin, Creld2, Csdc2, Csf2, Cxcl1, Cxcl2, Dnajb5, Edn3, Egln3, Gata4, Gdf15, Hsp90aa1, Hspa5, Il1a, Klhl21, Manf, Mavs, Metrnl, Mid1ip1, Miga2, Mrm3, Mt2, Myom2, Myot, Mypn, Ncbp2as2, Nkx2-5, Nnt, Ogdhl, Pdia4, Pdk4, Pgam1, Pkdcc, Rasl11b, Rcan1, Rnaset2b, Rorc, Ryr2, Scand1, Slc16a1, Slc38a3, Snta1, Srf, St3gal5, Tcf15, Tecrl, Tgfb2, Tigar, Tuba1c, Ubr2, Uck2, Urgcp, Xirp1 (PMID 36914120)
- Tlr1, Tlr11, Tlr2, Tlr3, Tlr4, Tlr5, Tlr6, Tlr7, Tlr8 (PMID 32768653)
- Fn1, Gfap, Serpine1, Tgfb1, Tgfbr1, Tgfbr2 (PMID 12766323)
- Cd36, Lamp1, Lamp2, Trem2, Vps35 (PMID 35643125)
- Il1b, Myd88, Rela, Traf6 (PMID 35390362)
- Cckbr, Il6 (PMID 32916201)
- Fbxo32, Trim63 (PMID 23933405)
- Il18, Nr1h4 (PMID 35688268)
- Per2, Pum1 (PMID 15542705)
- Becn1 (PMID 31928234)
- Cacna2d1 (PMID 20340177)
- Ccr2 (PMID 20624155)
- mt-Co1 (PMID 11756511)
- Egr1 (PMID 20184921)
- Npy (PMID 15930374)
- Plat (PMID 15659235)
- Slc1a2 (PMID 17105907)
- Tac1 (PMID 29467000)
- Tnf (PMID 12230306)
- Trpv1 (PMID 20122992)

Methamphetamine results in decreased expression of mRNA:
- Adipoq, Anks1b, Areg, Bach2, Cab39l, Cbx1, Ccr7, Cdca7, Cela1, Clcnkb, Clec4e, Cntnap5a, Col25a1, Ebi3, Echdc3, Enpp1, Fastkd3, Fcgbp, Galntl6, H3f3a, Hoxc10, Impg1, Kifbp, Klk1b8, Klra8, Kynu, Lcn3, Lin54, Lmtk3, Magea4, Mettl8, Mia2, Neu4, Nipal1, Onecut1, Or51a10, Or7g16, Pik3ap1, Pilra, Pom121l12, Prox2, Rad18, Ralgps2, Rfpl4, Rnf13, Rpl15, Rtkn2, Selenoi, Serpina1e, Sgk3, Sh3gl2, Sh3yl1, Shf, Slc12a3, Slc14a2, Slc2a12, Smcp, Spty2d1, Srgap1, Stfa2l1, Styxl1, Syt10, Syt9, Tafa5, Tekt1, Tex28, Tmem154, Tnfaip6, Tomm20l, Trappc12, Trim67, Uba1y, Ubl4b, Vmn1r167, Vps29, Ywhab, Zfp541 (PMID 26307267)
- Adh1, Aldh1a1, Angptl2, Ankrd1, Atcayos, Col15a1, Col3a1, Col6a2, Dbp, Depp1, Klf15, Klf6, Lum, Mfap4, Mmp2, Mxd4, Nfkbia, Nr1d1, Pik3ip1, Pim3, Ppic, Ptgis, Rbm3, Rbp7, Retnla, Rgcc, Rsrp1, Serpinf1, Sgms1, Smoc2, Sparc, Srsf5, Tcap, Timp4, Tmsb10, Tob2, Tsc22d3, Tspan4, Zfp36, Zfp366 (PMID 36914120)
- Adcy3, Mapt, mt-Nd2, Ndrg3, Nherf1, Pgam1, Slc10a1 (PMID 11756511)
- Grin2d, Kcnj3, Kcnj4, Kcnj6, Kcnj9, Oprl1, Oprm1 (PMID 21886566)
- Cldn5, Ocln, Tjp1 (PMID 35390362)
- Myh6, Myh7 (PMID 23933405)
- Cyp7b1 (PMID 35688268)
- Mir143 (PMID 30394308)
- Pdyn (PMID 29467000)
- Slc6a3 (PMID 15249736)
- Stx17 (PMID 35643125)
- Th (PMID 22329540)
- Tlr9 (PMID 32768653)

Methamphetamine results in increased expression of protein:
- Atg5, Becn1, Casp1, Il18, Maoa, Myd88 (PMID 33359793)
- Ddit3, Eif2ak3, Ern1, Hspa5, Xbp1 (PMID 27323860)
- Atf4, Cycs, Orai1, Stim1 (PMID 38901802)
- Bbc3, Il1b, Nlrp3, Pycard (PMID 30394308)
- Cd36, Lamp2, Trem2, Vps35 (PMID 35643125)
- Itgam, Peli1, Ticam1, Tlr4 (PMID 32768653)
- Cdkn1a, Cdkn2a, Gata4 (PMID 36914120)
- Hmox1, Lamp1, Sqstm1 (PMID 23933405)
- Bdnf, Dlg4 (PMID 34461196)
- Grin2b, Kif17 (PMID 17105907)
- Havcr1, Nfe2l2 (PMID 37567421)
- Il6, Nfkb1 (PMID 32569805)
- Per2, Phlpp1 (PMID 15542705)
- Rela, Traf6 (PMID 35390362)
- Aif1 (PMID 26283213)
- Bax (PMID 29467000)
- Bcl2 (PMID 32203791)
- Cacna1c (PMID 26307267)
- Cacna2d1 (PMID 20340177)
- Cdk5 (PMID 32278788)
- Ephx1 (PMID 31422080)
- Fos (PMID 20950675)
- Gfap (PMID 15337264)
- Jun (PMID 12391261)
- Map1lc3b (PMID 31928234)
- Nos1 (PMID 10642852)
- Nos2 (PMID 19834288)
- Nqo1 (PMID 16403784)
- Nr1h4 (PMID 35688268)
- Pparg (PMID 17019405)
- Prkcd (PMID 22512859)
- Ptgs2 (PMID 10698006)
- Slc6a3 (PMID 26887589)
- Snca (PMID 16181420)
- Tnf (PMID 12230306)
- Trp53 (PMID 11457507)
- Vegfa (PMID 35975811)
- Zmat3 (PMID 17234339)

Methamphetamine results in increased methylation of promoter:
- Arhgap9, Arhgef25, Arid1a, Bcl2l1, Ccdc51, Cst11, Dicer1, Dtx3, Ephx1, F3, Gabarapl2, Gigyf1, Glyctk, Hcrt, Hpse, Inppl1, Itga1, Llph, Mical3, Mta1, Mvd, Or51a10, Or51a25, Pde2a, Pik3r1, Rad54l, Ralgapa2, Sirt7, Snrk, Srgap2, Stpg1, Syt17, Tada1 (PMID 26307267)
- Ccr2 (PMID 20624155)

Methamphetamine results in decreased methylation of promoter:
- Acvrl1, Akr7a5, Cacna1c, Chd4, Cmtm3, Coq8a, Cptp, Ctbp2, Eef2k, Epb41l1, Hoxc10, Ivns1abp, Jmjd6, Kat2a, Lime1, Lsp1, Osgin1, Pfkfb2, Plcd1, Ppih, Prrc2c, Ralgps2, Ramp2, Rbm5, Scn5a, Spag4, Srrt, Tmc6, Tpx2, Ttpal, Ush2a, Washc2, Zdhhc3 (PMID 26307267)

Methamphetamine results in decreased expression of protein:
- Atp6v1b2, Capzb, Prdx2, Uchl1 (PMID 16181420)
- Gsk3a, Map2k1, Map2k7, Mapk1 (PMID 16192988)
- Casp12, Casp3, Txn1 (PMID 32203791)
- Cldn5, Ocln, Tjp1 (PMID 35390362)
- Cnp, Mbp, Tfeb (PMID 34562559)
- Ntrk2, Syn1 (PMID 34461196)
- Pdyn, Rbfox3 (PMID 29467000)
- Bcl2 (PMID 11457507)
- Bcl2l1 (PMID 31422080)
- Slc6a3 (PMID 20722968)
- Hap1 (PMID 39800156)
- Nr4a2 (PMID 32569805)
- Oprm1 (PMID 21886566)
- Pparg (PMID 18946735)
- Slc18a2 (PMID 22512859)
- Slc6a3 (PMID 10559418)
- Stx17 (PMID 35643125)
- Th (PMID 12871582)

Methamphetamine results in increased phosphorylation of protein:
- Gsk3b, Irs1, Mapt (PMID 29981415)
- Mapk8, Mapk9, Rela (PMID 32768653)
- Akt1 (PMID 26887589)
- Eif2ak3 (PMID 38901802)
- Mtor (PMID 34562559)
- Nfkbia (PMID 32916201)
- Nos3 (PMID 35975811)
- Ppp1r1b (PMID 22564758)

Methamphetamine results in increased activity of protein:
- Cat, Sod1, Sod2 (PMID 24430743)
- Mmp2, Mmp9, Timp2 (PMID 18198472)
- Casp3 (PMID 12391261)
- Casp9 (PMID 31928234)
- Pparg (PMID 17019405)
- Rela (PMID 34082047)

Methamphetamine affects the methylation of promoter:
- Clcnkb, Pcyt2, Phrf1, Plekhm2, Prdm16, Sec14l1, Taf1c (PMID 26307267)

Methamphetamine results in increased cleavage of protein:
- Atf6 (PMID 27323860)
- Crtap (PMID 39800156)
- Casp1 (PMID 30394308)
- Casp3 (PMID 29467000)
- Parp1 (PMID 38901802)

Methamphetamine results in increased expression of protein modified form:
- Gsk3b, Mapt (PMID 32278788)
- Tac1 (PMID 29467000)
- Trp53 (PMID 17234339)

Methamphetamine results in increased secretion of protein:
- Il10, Il6, Tnf (PMID 21276779)
- Il18 (PMID 35390362)

Methamphetamine results in decreased phosphorylation of protein:
- Mapk1, Mapk3 (PMID 32768653)
- Akt1 (PMID 29981415)

Methamphetamine affects the expression of protein:
- Nfe2l2, Nox4 (PMID 31928234)
- Slc6a4 (PMID 11093760)

Methamphetamine affects the expression of mRNA:
- Npy1r, Npy2r (PMID 15930374)
- Phlpp1 (PMID 15950759)

Methamphetamine results in increased expression of:
- Fos (PMID 10559418)
- Mmp9 (PMID 18766021)

Methamphetamine affects the localization of protein:
- Nfkb1 (PMID 30394308)
- Prkcd (PMID 24430743)

Methamphetamine affects the cleavage of protein:
- Casp3 (PMID 23933405)

Methamphetamine results in decreased expression of:
- Slc6a3 (PMID 23934209)

Methamphetamine affects the localization of protein modified form:
- Snca (PMID 32569805)

Methamphetamine results in decreased activity of protein:
- Th (PMID 1381816)

Interactions in context:
- (1R-(exo,exo))-3-(4-fluorophenyl)-8-methyl-8- azabicyclo(3.2.1)octane-2-carboxylic acid, methyl ester inhibits the reaction [Methamphetamine results in decreased expression of ADCY3 mRNA] (PMID 11756511)
- [8-cyclopentyl-1,3-dimethylxanthine binds to and results in decreased activity of ADORA1 protein] inhibits the reaction [[Caffeine co-treated with [N(6)-cyclopentyladenosine binds to and results in increased activity of ADORA1 protein]] results in decreased susceptibility to Methamphetamine] (PMID 7996441)
- [Caffeine co-treated with [N(6)-cyclopentyladenosine binds to and results in increased activity of ADORA1 protein]] results in decreased susceptibility to Methamphetamine (PMID 7996441)
- ADORA3 affects the susceptibility to Methamphetamine (PMID 21867746)
- ADRA1B protein affects the susceptibility to Methamphetamine (PMID 12871582)
- 3-((3,5-bis(trifluoromethyl)phenyl)methyloxy)-2-phenylpiperidine inhibits the reaction [norbinaltorphimine inhibits the reaction [ginsenoside Re inhibits the reaction [PDYN gene mutant form promotes the reaction [Methamphetamine results in increased expression of AIF1 protein]]]] (PMID 29467000)
- CCK protein alternative form inhibits the reaction [Methamphetamine results in increased expression of AIF1 protein] (PMID 32916201)
- ginsenoside Re inhibits the reaction [Methamphetamine results in increased expression of AIF1 protein] (PMID 29467000)
- ginsenoside Re inhibits the reaction [PDYN gene mutant form promotes the reaction [Methamphetamine results in increased expression of AIF1 protein]] (PMID 29467000)
- Minocycline inhibits the reaction [Methamphetamine results in increased expression of AIF1 protein] (PMID 32916201)
- norbinaltorphimine inhibits the reaction [ginsenoside Re inhibits the reaction [PDYN gene mutant form promotes the reaction [Methamphetamine results in increased expression of AIF1 protein]]] (PMID 29467000)
- PDYN gene mutant form promotes the reaction [Methamphetamine results in increased expression of AIF1 protein] (PMID 29467000)
- SNCA gene mutant form inhibits the reaction [Methamphetamine results in increased expression of AIF1 protein] (PMID 32278788)
- Rosiglitazone inhibits the reaction [Methamphetamine results in decreased phosphorylation of AKT1 protein] (PMID 29981415)
- STIM1 protein affects the reaction [Methamphetamine results in increased expression of ATF4 protein] (PMID 38901802)
- 3-((3,5-bis(trifluoromethyl)phenyl)methyloxy)-2-phenylpiperidine inhibits the reaction [norbinaltorphimine inhibits the reaction [ginsenoside Re inhibits the reaction [PDYN gene mutant form promotes the reaction [Methamphetamine results in increased expression of BAX protein]]]] (PMID 29467000)
- 6-formyl-5-isopropyl-3-hydroxymethyl-7-methyl-1H-indene inhibits the reaction [Methamphetamine results in increased expression of BAX protein] (PMID 31928234)
- EPHX1 protein affects the reaction [Methamphetamine results in increased expression of BAX protein] (PMID 31422080)
- ginsenoside Re inhibits the reaction [Methamphetamine results in increased expression of BAX protein] (PMID 29467000)
- ginsenoside Re inhibits the reaction [PDYN gene mutant form promotes the reaction [Methamphetamine results in increased expression of BAX protein]] (PMID 29467000)
- HAP1 protein inhibits the reaction [Methamphetamine results in increased expression of BAX protein] (PMID 39800156)
- norbinaltorphimine inhibits the reaction [ginsenoside Re inhibits the reaction [PDYN gene mutant form promotes the reaction [Methamphetamine results in increased expression of BAX protein]]] (PMID 29467000)
- PDYN gene mutant form promotes the reaction [Methamphetamine results in increased expression of BAX protein] (PMID 29467000)
- PRKCD protein affects the reaction [Methamphetamine results in increased expression of BAX protein] (PMID 31422080)
- STIM1 protein affects the reaction [Methamphetamine results in increased expression of BAX protein] (PMID 38901802)
- BBC3 protein promotes the reaction [Methamphetamine results in increased expression of NOS2 protein] (PMID 30394308)
- 3-((3,5-bis(trifluoromethyl)phenyl)methyloxy)-2-phenylpiperidine inhibits the reaction [norbinaltorphimine inhibits the reaction [ginsenoside Re inhibits the reaction [PDYN gene mutant form promotes the reaction [Methamphetamine results in decreased expression of BCL2 protein]]]] (PMID 29467000)
- [6-formyl-5-isopropyl-3-hydroxymethyl-7-methyl-1H-indene co-treated with Methamphetamine] results in increased expression of BCL2 protein (PMID 31928234)
- BCL2 protein affects the susceptibility to Methamphetamine (PMID 12050851)
- EPHX1 protein affects the reaction [Methamphetamine results in decreased expression of BCL2 protein] (PMID 31422080)
- ginsenoside Re inhibits the reaction [Methamphetamine results in decreased expression of BCL2 protein] (PMID 29467000)
- ginsenoside Re inhibits the reaction [PDYN gene mutant form promotes the reaction [Methamphetamine results in decreased expression of BCL2 protein]] (PMID 29467000)
- norbinaltorphimine inhibits the reaction [ginsenoside Re inhibits the reaction [PDYN gene mutant form promotes the reaction [Methamphetamine results in decreased expression of BCL2 protein]]] (PMID 29467000)
- NOS1 protein affects the reaction [Methamphetamine results in decreased expression of BCL2 protein] (PMID 11457507)
- PDYN gene mutant form promotes the reaction [Methamphetamine results in decreased expression of BCL2 protein] (PMID 29467000)
- PRKCD protein affects the reaction [Methamphetamine results in decreased expression of BCL2 protein] (PMID 31422080)
- SOD1 protein affects the reaction [Methamphetamine results in decreased expression of BCL2 protein] (PMID 11457507)
- EPHX1 protein affects the reaction [Methamphetamine results in decreased expression of BCL2L1 protein] (PMID 31422080)
- PRKCD protein affects the reaction [Methamphetamine results in decreased expression of BCL2L1 protein] (PMID 31422080)
- BDNF protein affects the susceptibility to Methamphetamine (PMID 15050682)
- Methamphetamine results in increased expression of and results in increased secretion of BDNF protein (PMID 39800156)
- 6-formyl-5-isopropyl-3-hydroxymethyl-7-methyl-1H-indene inhibits the reaction [Methamphetamine results in increased expression of BECN1 mRNA] (PMID 31928234)
- NFE2L2 protein affects the reaction [Methamphetamine results in increased expression of BECN1 protein] (PMID 37567421)
- STIM1 protein affects the reaction [Methamphetamine results in increased expression of BECN1 protein] (PMID 38901802)
- sulforaphane inhibits the reaction [Methamphetamine results in increased expression of BECN1 protein] (PMID 37567421)
- CACNA2D1 protein affects the susceptibility to Methamphetamine (PMID 21182903)
- DRD1 protein affects the reaction [Methamphetamine results in increased expression of CACNA2D1 mRNA] (PMID 20340177)
- DRD1 protein affects the reaction [Methamphetamine results in increased expression of CACNA2D1 protein] (PMID 20340177)
- DRD2 protein affects the reaction [Methamphetamine results in increased expression of CACNA2D1 mRNA] (PMID 20340177)
- DRD2 protein affects the reaction [Methamphetamine results in increased expression of CACNA2D1 protein] (PMID 20340177)
- [Gabapentin binds to and results in decreased activity of CACNA2D1 protein] which results in decreased susceptibility to Methamphetamine (PMID 20340177)
- Gabapentin inhibits the reaction [Methamphetamine results in increased expression of CACNA2D1 mRNA] (PMID 21182903)
- SCH 23390 inhibits the reaction [Methamphetamine results in increased expression of CACNA2D1 mRNA] (PMID 20340177)
- SCH 23390 inhibits the reaction [Methamphetamine results in increased expression of CACNA2D1 protein] (PMID 20340177)
- Sulpiride inhibits the reaction [Methamphetamine results in increased expression of CACNA2D1 mRNA] (PMID 20340177)
- Sulpiride inhibits the reaction [Methamphetamine results in increased expression of CACNA2D1 protein] (PMID 20340177)
- MIR143 mRNA affects the reaction [Methamphetamine results in increased cleavage of CASP1 protein] (PMID 30394308)
- PYCARD protein promotes the reaction [Methamphetamine results in increased cleavage of CASP1 protein] (PMID 30394308)
- 3-((3,5-bis(trifluoromethyl)phenyl)methyloxy)-2-phenylpiperidine inhibits the reaction [norbinaltorphimine inhibits the reaction [ginsenoside Re inhibits the reaction [PDYN gene mutant form promotes the reaction [Methamphetamine results in increased cleavage of CASP3 protein]]]] (PMID 29467000)
- 6-formyl-5-isopropyl-3-hydroxymethyl-7-methyl-1H-indene inhibits the reaction [Methamphetamine results in increased activity of CASP3 protein] (PMID 31928234)
- ginsenoside Re inhibits the reaction [Methamphetamine results in increased cleavage of CASP3 protein] (PMID 29467000)
- ginsenoside Re inhibits the reaction [PDYN gene mutant form promotes the reaction [Methamphetamine results in increased cleavage of CASP3 protein]] (PMID 29467000)
- JUN protein affects the reaction [Methamphetamine results in increased activity of CASP3 protein] (PMID 12391261)
- [Methamphetamine co-treated with tin protoporphyrin IX] results in increased cleavage of CASP3 protein (PMID 23933405)
- norbinaltorphimine inhibits the reaction [ginsenoside Re inhibits the reaction [PDYN gene mutant form promotes the reaction [Methamphetamine results in increased cleavage of CASP3 protein]]] (PMID 29467000)
- PDYN gene mutant form promotes the reaction [Methamphetamine results in increased cleavage of CASP3 protein] (PMID 29467000)
- STIM1 protein affects the reaction [Methamphetamine results in increased cleavage of CASP3 protein] (PMID 38901802)
- 6-formyl-5-isopropyl-3-hydroxymethyl-7-methyl-1H-indene inhibits the reaction [Methamphetamine results in increased activity of CASP9 protein] (PMID 31928234)
- ginsenoside Re inhibits the reaction [Methamphetamine results in increased activity of CAT protein] (PMID 24430743)
- PRKCD affects the reaction [ginsenoside Re inhibits the reaction [Methamphetamine results in increased activity of CAT protein]] (PMID 24430743)
- PRKCD affects the reaction [Methamphetamine results in increased activity of CAT protein] (PMID 24430743)
- CCK protein alternative form inhibits the reaction [Methamphetamine results in increased expression of IL6 mRNA] (PMID 32916201)
- CCK protein alternative form inhibits the reaction [Methamphetamine results in increased expression of IL6 protein] (PMID 32916201)
- CCK protein alternative form inhibits the reaction [Methamphetamine results in increased expression of TNF mRNA] (PMID 32916201)
- CCK protein alternative form inhibits the reaction [Methamphetamine results in increased expression of TNF protein] (PMID 32916201)
- CCK protein alternative form inhibits the reaction [Methamphetamine results in increased phosphorylation of NFKBIA protein] (PMID 32916201)
- CCK protein alternative form inhibits the reaction [Methamphetamine results in increased phosphorylation of RELA protein] (PMID 32916201)
- CCK protein alternative form inhibits the reaction [Methamphetamine results in increased secretion of IL6 protein] (PMID 32916201)
- CCK protein alternative form inhibits the reaction [Methamphetamine results in increased secretion of TNF protein] (PMID 32916201)
- Devazepide promotes the reaction [CCK protein alternative form inhibits the reaction [Methamphetamine results in increased secretion of IL6 protein]] (PMID 32916201)
- Devazepide promotes the reaction [CCK protein alternative form inhibits the reaction [Methamphetamine results in increased secretion of TNF protein]] (PMID 32916201)
- L 365260 inhibits the reaction [CCK protein alternative form inhibits the reaction [Methamphetamine results in increased phosphorylation of NFKBIA protein]] (PMID 32916201)
- L 365260 inhibits the reaction [CCK protein alternative form inhibits the reaction [Methamphetamine results in increased phosphorylation of RELA protein]] (PMID 32916201)
- L 365260 inhibits the reaction [CCK protein alternative form inhibits the reaction [Methamphetamine results in increased secretion of IL6 protein]] (PMID 32916201)
- L 365260 inhibits the reaction [CCK protein alternative form inhibits the reaction [Methamphetamine results in increased secretion of TNF protein]] (PMID 32916201)
- CCR2 protein results in increased susceptibility to Methamphetamine (PMID 20624155)
- SNCA gene mutant form inhibits the reaction [Methamphetamine results in increased expression of CDK5 protein] (PMID 32278788)
- [Neomycin co-treated with Metronidazole co-treated with Ampicillin co-treated with Vancomycin] inhibits the reaction [Methamphetamine results in decreased expression of CLDN5 mRNA] (PMID 35390362)
- [Neomycin co-treated with Metronidazole co-treated with Ampicillin co-treated with Vancomycin] inhibits the reaction [Methamphetamine results in decreased expression of CLDN5 protein] (PMID 35390362)
- obeticholic acid inhibits the reaction [Methamphetamine results in decreased expression of CLDN5 protein] (PMID 36720452)
- TLR4 gene mutant form inhibits the reaction [Methamphetamine results in decreased expression of CLDN5 mRNA] (PMID 35390362)
- TLR4 gene mutant form inhibits the reaction [Methamphetamine results in decreased expression of CLDN5 protein] (PMID 35390362)
- SNCA protein affects the reaction [Methamphetamine results in decreased expression of CNP protein] (PMID 34562559)
- TFEB protein inhibits the reaction [Methamphetamine results in decreased expression of CNP protein] (PMID 34562559)
- (1R-(exo,exo))-3-(4-fluorophenyl)-8-methyl-8- azabicyclo(3.2.1)octane-2-carboxylic acid, methyl ester inhibits the reaction [Methamphetamine results in increased expression of COX1 mRNA] (PMID 11756511)
- STIM1 protein affects the reaction [Methamphetamine results in increased expression of CYCS protein] (PMID 38901802)
- PRKCD protein affects the reaction [Methamphetamine results in decreased expression of DAT protein] (PMID 22512859)
- [rottlerin results in decreased activity of PRKCD protein] inhibits the reaction [Methamphetamine results in decreased expression of DAT protein] (PMID 22512859)
- STIM1 protein affects the reaction [Methamphetamine results in increased expression of DDIT3 protein] (PMID 38901802)
- bisphenol A promotes the reaction [DRD1 protein results in increased susceptibility to Methamphetamine] (PMID 12617968)
- DRD1 protein results in increased susceptibility to Methamphetamine (PMID 12617968, 18363855)
- [SCH 23390 binds to and results in decreased activity of DRD1 protein] which results in decreased susceptibility to Methamphetamine (PMID 18363855, 20340177)
- DRD2 gene results in increased susceptibility to Methamphetamine (PMID 18363855)
- [Sulpiride binds to and results in decreased activity of DRD2 protein] which results in decreased susceptibility to Methamphetamine (PMID 20340177)
- [NRA 0160 binds to and results in decreased activity of DRD4 protein] which results in decreased susceptibility to Methamphetamine (PMID 10579464)
